# Carvedilol phosphate (USAN)
KEGG drug D03415
Also called: Carvedilol phosphate hydrate (JAN); Coreg CR (TN)

[Properties]
Formula: (C24H26N2O4)2. 2H3PO4. H2O
Exact mass: 1026.3429
Mol weight: 1026.95

[Efficacy]
Antihypertensive, alpha1/beta-Adrenergic receptor antagonist

[Diseases]
Hypertension

[Targets]
ADRA1
ADRB1
ADRB2

[Pathways of the targets]
Calcium signaling pathway (hsa04020)
cGMP-PKG signaling pathway (hsa04022)
cAMP signaling pathway (hsa04024)
Neuroactive ligand-receptor interaction (hsa04080)
Adrenergic signaling in cardiomyocytes (hsa04261)
Vascular smooth muscle contraction (hsa04270)
Dilated cardiomyopathy (hsa05414)

[Metabolism]
Enzyme: CYP2D6, CYP2C9, CYP3A4, CYP1A2, CYP2E1

[Interactions]
Transporter inhibition: ABCB1

[Class]
Cardiovascular agent
DG01466  Adrenergic receptor antagonist
DG03180  alpha1 and beta-Adrenergic receptor antagonist
DG03231  Antihypertensive
DG03180  alpha1 and beta-Adrenergic receptor antagonist
Metabolizing enzyme substrate
DG01892  CYP1A2 substrate
DG01642  CYP2C9 substrate
DG01644  CYP2D6 substrate
DG02855  CYP2E1 substrate
DG01633  CYP3A/CYP3A4 substrate
DG02913  CYP3A4 substrate
Transporter inhibitor
DG01622  ABCB1 inhibitor

[Products]
CARVEDILOL PHOSPHATE (Amneal Pharmaceuticals NY LLC), CARVEDILOL PHOSPHATE (Amneal Pharmaceuticals of New York LLC), CARVEDILOL PHOSPHATE (AvKARE), CARVEDILOL PHOSPHATE (Bryant Ranch Prepack), CARVEDILOL PHOSPHATE (Bryant Ranch Prepack), CARVEDILOL PHOSPHATE (Bryant Ranch Prepack), CARVEDILOL PHOSPHATE (Bryant Ranch Prepack), CARVEDILOL PHOSPHATE (Coupler LLC), CARVEDILOL PHOSPHATE (Golden State Medical Supply), CARVEDILOL PHOSPHATE (NorthStar RxLLC), CARVEDILOL PHOSPHATE (Sun Pharmaceutical Industries)

[Classification]
Anatomical Therapeutic Chemical (ATC) classification > C CARDIOVASCULAR SYSTEM > C07 BETA BLOCKING AGENTS > C07A BETA BLOCKING AGENTS > C07AG Alpha and beta blocking agents > C07AG02 Carvedilol
USP drug classification > Cardiovascular Agents > Beta-adrenergic Blocking Agents > Beta-adrenergic Blocking Agents, Other > Carvedilol
Drug groups > Cardiovascular agent > DG01466  Adrenergic receptor antagonist > DG03180  alpha1 and beta-Adrenergic receptor antagonist > DG00321  Carvedilol
Drug groups > Cardiovascular agent > DG03231  Antihypertensive > DG03180  alpha1 and beta-Adrenergic receptor antagonist > DG00321  Carvedilol
Drug groups > Metabolizing enzyme substrate > DG01892  CYP1A2 substrate > DG00321  Carvedilol
Drug groups > Metabolizing enzyme substrate > DG01642  CYP2C9 substrate > DG00321  Carvedilol
Drug groups > Metabolizing enzyme substrate > DG01644  CYP2D6 substrate > DG00321  Carvedilol
Drug groups > Metabolizing enzyme substrate > DG02855  CYP2E1 substrate > DG00321  Carvedilol
Drug groups > Metabolizing enzyme substrate > DG01633  CYP3A/CYP3A4 substrate > DG02913  CYP3A4 substrate > DG00321  Carvedilol
Drug groups > Transporter inhibitor > DG01622  ABCB1 inhibitor > DG00321  Carvedilol
Target-based classification of drugs > G Protein-coupled receptors > Rhodopsin family > Adrenaline > ADRA1
Target-based classification of drugs > G Protein-coupled receptors > Rhodopsin family > Adrenaline > ADRB1
Target-based classification of drugs > G Protein-coupled receptors > Rhodopsin family > Adrenaline > ADRB2
Drug metabolizing enzymes and transporters [br08309.html] > Drug metabolizing enzymes
Drug metabolizing enzymes and transporters [br08309.html] > Drug transporters
Pharmacogenomic biomarkers [br08341.html] > Polymorphisms and mutations affecting drug response

[Comment]
ATC code: C07AG02
Chemical structure group: DG00321
Product (DG00321): D00255<JP/US> D03415<US>

[Cross-references]
CAS: 610309-89-2
PubChem: 17397555
LigandBox: D03415
